Curated chemical-gene interactions, Comparative Toxicogenomics Database
Organism: Danio rerio

The compound results in increased expression of mRNA:
- actc2, alas2, bag3, btg2, desma, dio3b, egr1, flnca, hbae1.1, hbae1.3, hbae3, hif1al, hspb8, ier2a, igfbp1a, mybpc2b, myoz3a, pck1, tat, tcap, tnnt2c, vgf, xirp1 (PMID 34748799)
- bdnf, fosab (PMID 29626809)

The compound results in decreased expression of mRNA:
- bco1, bco2l, ela2l, fabp6 (PMID 34748799)

The compound results in increased expression of protein:
- bdnf (PMID 29626809)

Interactions in context:
- [Caffeine co-treated with the compound co-treated with 2-hydroxyatrazine co-treated with hexazinone co-treated with tebuthiuron co-treated with Atrazine co-treated with Diuron co-treated with Estriol co-treated with bisphenol A] results in increased expression of CAT mRNA (PMID 29960196)
- [Caffeine co-treated with the compound co-treated with 2-hydroxyatrazine co-treated with tebuthiuron co-treated with Diuron co-treated with bisphenol A] results in decreased expression of CAT mRNA (PMID 29960196)
- [Caffeine co-treated with the compound co-treated with 2-hydroxyatrazine co-treated with hexazinone co-treated with tebuthiuron co-treated with Atrazine co-treated with Diuron co-treated with Estriol co-treated with bisphenol A] results in increased expression of CYP19A1B mRNA (PMID 29960196)
- [Caffeine co-treated with the compound co-treated with 2-hydroxyatrazine co-treated with tebuthiuron co-treated with Diuron co-treated with bisphenol A] results in increased expression of CYP19A1B mRNA (PMID 29960196)
- [Caffeine co-treated with the compound co-treated with 2-hydroxyatrazine co-treated with hexazinone co-treated with tebuthiuron co-treated with Atrazine co-treated with Diuron co-treated with Estriol co-treated with bisphenol A] results in increased expression of CYP1A mRNA (PMID 29960196)
- [Caffeine co-treated with the compound co-treated with 2-hydroxyatrazine co-treated with tebuthiuron co-treated with Diuron co-treated with bisphenol A] results in increased expression of CYP1A mRNA (PMID 29960196)

Effects on cell and tissue processes:
- the compound affects cellular response to chemical stimulus, in Hepatocytes, Cell Line, Intracellular Space (PMID 35608517)
- [the compound affects cellular response to chemical stimulus] which results in decreased metabolism of Tretinoin, in Hepatocytes, Cell Line, Intracellular Space (PMID 35608517)
- [[the compound affects cellular response to chemical stimulus] which results in decreased metabolism of Tretinoin] which results in increased abundance of Tretinoin, in Hepatocytes, Cell Line, Intracellular Space (PMID 35608517)
- [the compound affects cellular response to chemical stimulus] which results in increased abundance of Tretinoin, in Hepatocytes, Cell Line, Intracellular Space (PMID 35608517)
- the compound results in increased chemosensory behavior (PMID 29499247)
- the compound results in decreased mechanosensory behavior, in Body Regions (PMID 30954810)
- [the compound results in decreased mechanosensory behavior] which results in decreased startle response, in Body Regions (PMID 30954810)
- the compound results in increased neurotransmitter metabolic process, in Tissues (PMID 30954810)
- [the compound results in increased neurotransmitter metabolic process] which results in decreased abundance of Glutamic Acid, in Tissues (PMID 30954810)
- the compound results in increased positive regulation of locomotion involved in locomotory behavior (PMID 29499247)

Compound: imidacloprid (MeSH C082359)
